Pathway figure: Salt-Inducible Kinase 1 (SIK1) Is Induced by Gastrin and Inhibits Migration of Gastric Adenocarcinoma Cells
Paper: Salt-Inducible Kinase 1 (SIK1) Is Induced by Gastrin and Inhibits Migration of Gastric Adenocarcinoma Cells. Linn-Karina M. Selvik, et al. PLoS One. 2014;9(11):e112485. PMC4226541, F5
Automatic matches of the figure's words to Homo sapiens gene names (unchecked): FOS, JUNB, NFKB1, JUN, JUND, STK11, FOSL2, FOSB, FOSL1

Caption: Gastrin binds to the CCK2 receptor (CCK2R) and activates the LKB1–SIK1 signalling pathway in adenocarcinoma cells. SIK1 mediated phosphorylation of HDAC leads to cytosolic translocation and activation of transcription. In the gastric adenocarcinoma cell line AGS-GR ectopic SIK1 inhibits migration.
